solute carrier family 25, member 38
KEGG ortholog K15118
Symbol: SLC25A38

Diseases:
Sideroblastic anemia (H00982)

Functional classification:
KEGG Orthology (KO) > Brite Hierarchies > Protein families: signaling and cellular processes > Transporters
Transporters > Solute carrier family (SLC) > SLC25: Mitochondrial carrier

Genes in model organisms:
Homo sapiens (human): SLC25A38
Mus musculus (house mouse): Slc25a38
Saccharomyces cerevisiae (budding yeast): HEM25
Rattus norvegicus (rat): Slc25a38
Danio rerio (zebrafish): slc25a38b, slc25a38a
Schizosaccharomyces pombe (fission yeast): hem25

Cross-references:
TC: 2.A.29

References:
Guernsey DL et al. Mutations in mitochondrial carrier family gene SLC25A38 cause nonsyndromic autosomal recessive congenital sideroblastic anemia. Nat Genet 41:651-3 (2009) doi:10.1038/ng.359
